retinol palmitate
Mus musculus, Comparative Toxicogenomics Database, MeSH C014794

Retinol palmitate results in increased expression of mRNA:
- Cyp3a11 (PMID 19686701)

Effects on cell and tissue processes:
- retinol palmitate inhibits the reaction [AC protocol results in increased apoptotic process], in Connective Tissue Cells, Cell Line, Tumor (PMID 32846153)
- retinol palmitate inhibits the reaction [Cyclophosphamide results in increased apoptotic process], in Connective Tissue Cells, Cell Line, Tumor (PMID 32846153)
- retinol palmitate inhibits the reaction [Doxorubicin results in increased apoptotic process], in Connective Tissue Cells, Cell Line, Tumor (PMID 32846153)
- retinol palmitate inhibits the reaction [AC protocol results in decreased cellular metabolic process], in Connective Tissue Cells, Cell Line, Tumor (PMID 32846153)
- retinol palmitate inhibits the reaction [Cyclophosphamide results in decreased cellular metabolic process], in Connective Tissue Cells, Cell Line, Tumor (PMID 32846153)
- retinol palmitate inhibits the reaction [Doxorubicin results in decreased cellular metabolic process], in Connective Tissue Cells, Cell Line, Tumor (PMID 32846153)
- retinol palmitate inhibits the reaction [AC protocol results in increased cellular response to DNA damage stimulus], in Blood (PMID 32846153)
- retinol palmitate inhibits the reaction [Cyclophosphamide results in increased cellular response to DNA damage stimulus], in Blood (PMID 32846153)
- retinol palmitate inhibits the reaction [Doxorubicin results in increased cellular response to DNA damage stimulus], in Blood (PMID 32846153)
- retinol palmitate inhibits the reaction [AC protocol results in increased necrotic cell death], in Connective Tissue Cells, Cell Line, Tumor (PMID 32846153)
- retinol palmitate inhibits the reaction [Cyclophosphamide results in increased necrotic cell death], in Connective Tissue Cells, Cell Line, Tumor (PMID 32846153)
- retinol palmitate inhibits the reaction [Doxorubicin results in increased necrotic cell death], in Connective Tissue Cells, Cell Line, Tumor (PMID 32846153)
- AHR protein affects the reaction [[Tetrachlorodibenzodioxin affects retinoid metabolic process] which results in decreased abundance of retinol palmitate], in Liver (PMID 33607186)
- [Tetrachlorodibenzodioxin affects retinoid metabolic process] which results in decreased abundance of retinol palmitate, in Liver (PMID 33607186)
- [Vitamin A results in increased retinol transport] which results in increased abundance of retinol palmitate, in Testis (PMID 30944279)
